Organism: Homo sapiens
Source: CollecTRI
Content: signed transcription factor to target gene interactions collected from curated and text-mined resources

Activated targets (2):
- BGLAP (bone gamma-carboxyglutamate protein): GEREDB; PMID 17171645
- RUNX2 (RUNX family transcription factor 2): GEREDB; PMID 17171645

Repressed targets (1):
- MYC (MYC proto-oncogene, bHLH transcription factor): ExTRI, NTNU curated; PMID 20147518

Targets with no sign in the literature, counted as activated by default (2):
- AURKC (aurora kinase C): ExTRI; PMID 11279021
- ZDHHC2 (zDHHC palmitoyltransferase 2): ExTRI; PMID 20147518

Transcription factor: ZBTB32 (zinc finger and BTB domain containing 32)
